glycerol degradation I in an organism that the file does not name
Subsystem of OptFlux repository model iCyc792, a genome-scale metabolic model of an organism that the file does not name. It holds 2 reactions.
The model file names no subsystems; reactions are grouped by the subsystem or pathway that their identifiers have in BiGG, VMH, KEGG or MetaCyc, so a group may be only a fragment of its pathway.

1. glycerol transport via diffusion (extracellular to periplasm) (rxn08654)
   Glycerol [extracellular] <=> Glycerol [periplasm]

2. glycerol transport via diffusion reversible (rxn05581)
   Glycerol [cytosol] <=> Glycerol [periplasm]